Potential mechanisms by which resistin may mediate cardiovascular dysfunction
Resistin: functional roles and therapeutic considerations for cardiovascular disease. Md S Jamaluddin, et al. Br J Pharmacol. 2012 Feb;165(3):622-632. PMC3315035, F1

A schematic representation of potential mechanisms by which resistin may mediate cardiovascular dysfunction. Resistin possibly binds to the membrane bound TLR4 receptor, which then activates the intracellular signalling pathway. Resistin can activate the translocation of NFκB into the nucleus, which in turn, activates the transcription of pro-inflammatory cytokine genes, contributing to the proliferation of VSMCs and endothelial dysfunction. Activation of NFκB can also be mediated by the resistin-induced activation of PI3K/AKT pathway. Resistin can also stimulate the production of pro-inflammatory cytokines through MAPK p38 and JNK. Resistin can cause oxidative stress, which is another factor for MAPK activation and eNOS inhibition. Resistin increases the production of superoxide anions, which inhibit eNOS gene expression and reduce bioavailability of NO. VSMC proliferation and endothelial dysfunction including impaired vasorelaxation, enhanced thrombosis, hyper-permeability, angiogenesis and increased cell adhesion collectively contribute to the formation of atherosclerosis. Solid red arrows indicates activation, while broken blue lines indicate inhibition. eNOS, endothelial nitric oxide synthase; JNK, c-Jun NH2-terminal kinase; MAPK, mitogen-activated protein kinase; NFκB, nuclear factor kappa B; NO, nitric oxide; PI3K, phosphoinositide 3-kinase; ROS, reactive oxygen species; TLR4, toll-like receptor 4; VSMC, vascular smooth muscle cell.

Possible Homo sapiens genes, matched automatically to the figure's text: NOS3, AKT2, AKT3, MAPK9, MAPK8, PIK3R4, MAPK11, PIK3R5, TLR4, MAPK10, PIK3R3, PIK3R6, MAPK12, PIK3CD, AKT1, MAPK13, PIK3CB, PIK3CA, MAPK3, MAPK1, PIK3CG, MAPK14, NFKB1
